Relations of Homo sapiens CES5A in HumanCyc, through Pathway Commons
The pairs below are inferred automatically from reactions and complexes. Any citations are for those, not for the pair itself.

CES5A catalyses a step that precedes the step catalysed by ACSBG1; ACSBG2; ACSL1 [PMID 10548543]; ADH7; HSD17B6; RBP4 [PMID 2444024]; RDH16 [PMID 9677409]; SDR16C5 [PMID 18926804]; SLC27A2 [PMID 10198260]; SULT1C3; SULT1E1.
CES5A controls consumption of (-)-methyl jasmonate; Benzyl-6-hydroxy-2-cyclohexene-on-oyl; all-trans-retinyl palmitate; carboxylic ester; methyl (indol-3-yl)acetate; methyl salicylate.
CES5A controls production of alcohol; benzyl alcohol; carboxylic acid anion; hexadecanoate; indole-3-acetate; jasmonate(1-); methanol; retinol; salicyl alcohol; salicylate.